EIF3K (eukaryotic translation initiation factor 3, subunit K)
Signalling relations curated in SPIKE. Organism: Homo sapiens.

Member of: eIF3 subunits complex (complex)
Interacts with: TRAF6 (Y2H) [PMID 17145710, 17353931]; FTSJ1 (Y2H) [PMID 17145710, 17353931]; EIF1B (Y2H) [PMID 17145710]; CCND3 (IP) [PMID 15327989, 16189514]; VHL (Y2H) [PMID 17145710]; CDC34 (Y2H) [PMID 19549727]; PRKAB1 (Y2H) [PMID 17145710, 17353931]; ACTB (Y2H) [PMID 17145710]; EIF4A2 (IP) [PMID 17353931]; EIF3L (IP) [PMID 16189514]; PDLIM5 (IP) [PMID 16713569]; EIF6 (Y2H) [PMID 17145710, 17353931]; EIF3A (Y2H) [PMID 17145710, 17353931]